Text mining of the figure suggests these Homo sapiens genes: HOXA11-AS, FOXP2, CCND2, MEG3, LINC00473, XIST, SNHG6
Text mining of the figure suggests these Mus musculus genes: Foxp2, Ccnd2, Meg3, Xist, Snhg6

Caption: Important mechanisms and roles of lncRNAs in Wilms tumor. (A) HOXA11‐AS promotes apoptosis and maintains the cell cycle in the G1/S phase by binding to CCND2; (B) as an oncogene, LINC00473 binds to miR‐195 to promote cell viability and inhibit apoptosis; (C) the lncRNA XIST may promote migration by regulating microRNA‐193a‐5p. The lncRNA XIST can also undergo migration, invasion, and apoptosis through another axis, miR‐194‐5p/YAP; (D) SNHG6 can promote proliferation, migration and incursion through sponging miR‐15a; (E) MEG3 can promote Wilms tumor proliferation and metastasis by regulating the expression of β‐catenin through the Wnt/β‐catenin pathway (originally made on Adobe Illustrator)
Paper: LncRNAs and CircRNAs in cancer. Xin Yin, et al. MedComm (2020). 2022 Jun;3(2):e141. PMC9099016, F3
Pathway figure: LncRNAs and CircRNAs in cancer
